EC 3.1.26.13: retroviral ribonuclease H (BRENDA) (part 9 of 13)
Reaction: Endohydrolysis of RNA in RNA/DNA hybrids. Three different cleavage modes: 1. sequence-specific internal cleavage of RNA. Human immunodeficiency virus type 1 and Moloney murine leukemia virus enzymes prefer to cleave the RNA strand one nucleotide away from the RNA-DNA junction. 2. RNA 5'-end directed cleavage 13-19 nucleotides from the RNA end. 3. DNA 3'-end directed cleavage 15-20 nucleotides away from the primer terminus.

IC50 (continued):
- 0.029 mM for 3-[2-(4-bromophenyl)-2-oxoethoxy]-1,8-dihydroxy-6-methylanthracene-9,10-dione; Human immunodeficiency virus 1 [Kharlamova 2009]
- 0.0296 mM for 5-nitrofuran-2-carboxylic acid adamantan-1-carbamoyl methyl ester; Human immunodeficiency virus 1 [Fuji 2009]
- 0.0301 mM for 2-hydroxyisoquinoline-1,3(2H,4H)-dione magnesium complex (pH 8.0, 37°C); Moloney murine leukemia virus [Billamboz 2011b]
- 0.0322 mM for 5-nitrofuran-2-carboxylic acid [[4-(4-bromophenyl)-thiazol-2-yl]-(tetrahydrofuran-2-ylmethyl)-carbamoyl]-methyl ester; Human immunodeficiency virus 1 [Fuji 2009]
- 0.0336 mM for 2-hydroxy-4-pentylisoquinoline-1,3(2H,4H)-dione (pH 8.0, 37°C); Human Immunodeficiency Virus [Billamboz 2011a]
- 0.038 mM for 4-hexyl-2-hydroxy-isoquinoline-1,3(2H,4H)-dione (pH 8.0, 37°C); Human Immunodeficiency Virus [Billamboz 2011a]
- 0.0388 mM for 2-hydroxy-4-ethylisoquinoline-1,3(2H,4H)-dione (pH 8.0, 37°C); Human Immunodeficiency Virus [Billamboz 2011a]
- 0.0388 mM for 2-hydroxy-4-methylisoquinoline-1,3(2H,4H)-dione (pH 8.0, 37°C); Moloney murine leukemia virus [Billamboz 2011b]
- 0.039 mM for 9,10-dioxo-2-(2-oxo-2-phenylethoxy)-9,10-dihydroanthracen-1-yl acetate (pH not specified in the publication, temperature not specified in the publication); Human immunodeficiency virus 1 [Esposito 2011]
- 0.04 mM for 2'-deoxy-2'-fluoro-P-thioadenylyl-(3'->5')-N-[2-(4-nitrophenyl)ethyl]guanosine; Human immunodeficiency virus 1 [Allen 1996]
- 0.04 mM for 2'-deoxy-2'-fluoro-P-thioadenylyl-(3'->5')-N-naphthalen-1-ylguanosine; Human immunodeficiency virus 1 [Allen 1996]
- 0.0427 mM for 2-hydroxy-4-(4-trifluoromethylbenzyl)isoquinoline-1,3(2H-4H)-dione (pH 8.0, 37°C); Human Immunodeficiency Virus [Billamboz 2011a]
- 0.045 mM for 4-heptyl-2-hydroxy-isoquinoline-1,3(2H,4H)-dione (pH 8.0, 37°C); Human Immunodeficiency Virus [Billamboz 2011a]
- 0.0468 mM for 2-hydroxy-4-propylisoquinoline-1,3(2H,4H)-dione (pH 8.0, 37°C); Human Immunodeficiency Virus [Billamboz 2011a]
- 0.05 mM for 2-[[4-(benzyloxy)benzyl](tert-butyl)amino]-2-oxoethyl 5-nitrofuran-2-carboxylate (pH 7.5, 37°C); Human immunodeficiency virus 1 [Yanagita 2011]
- 0.05 mM for 2-[tert-butyl(3-oxo-3-phenylpropyl)amino]-2-oxoethyl 5-nitrofuran-2-carboxylate (pH 7.5, 37°C); Human immunodeficiency virus 1 [Yanagita 2011]
- 0.05 mM for 2-[tert-butyl(3-phenylpropyl)amino]-2-oxoethyl 5-nitrofuran-2-carboxylate (pH 7.5, 37°C); Human immunodeficiency virus 1 [Yanagita 2011]
- 0.05348 mM for 2-(2-nitrobenzamido)-N-(pyridin-2-yl)-5,6,7,8-tetrahydro-4H-cyclohepta[b]thiophene-3-carboxamide (pH 7.8, 37°C); Human immunodeficiency virus type 1 group M subtype B [Corona 2016]
- 0.0591 mM for 2-hydroxyisoquinoline-1,3(2H,4H)-dione (pH 8.0, 37°C); Moloney murine leukemia virus [Billamboz 2011b]
- 0.0668 mM for 2-hydroxy-4-(3-phenyl)propylisoquinoline-1,3(2H,4H)-dione (pH 8.0, 37°C); Human Immunodeficiency Virus [Billamboz 2011a]
- 0.0671 mM for 2-(2-cyclohexylacetamido)-N-(pyridin-2-yl)-5,6,7,8-tetrahydro-4H-cyclohepta[b]thiophene-3-carboxamide (pH 7.8, 37°C); Human immunodeficiency virus type 1 group M subtype B [Corona 2016]
- 0.07 mM for 2-hydroxy-4-methylisoquinoline-1,3(2H,4H)-dione (pH 8.0, 37°C); Human Immunodeficiency Virus [Billamboz 2011a]
- 0.07258 mM for ethyl 2-(4-chlorobenzamido)-5,6,7,8-tetrahydro-4H-cyclohepta[b]thiophene-3-carboxylate (pH 7.8, 37°C); Human immunodeficiency virus type 1 group M subtype B [Corona 2016]
- 0.075 mM for 1,6,8-trihydroxy-3-methylanthraquinone; Human immunodeficiency virus 1 [Kharlamova 2009]
- 0.08 mM for 2-hydroxy-4-(4-methylbenzyl)isoquinoline-1,3(2H,4H)-dione (pH 8.0, 37°C); Human Immunodeficiency Virus [Billamboz 2011a]
- 0.087 mM for (5E)-6-[1-(3-methoxybenzyl)-1H-pyrrol-2-yl]-2,4-dioxohex-5-enoic acid (at pH 7.8 and 37°C); Human immunodeficiency virus 1 [Corona 2014]
- 0.1 mM for 2-(2-fluorobenzamido)-5,6,7,8-tetrahydro-4H-cyclohepta[b]thiophene-3-carboxylic acid (above, pH 7.8, 37°C); Human immunodeficiency virus type 1 group M subtype B [Corona 2016]
- 0.1 mM for 2-[2-(biphenyl-4-yl)-2-oxoethoxy]-9,10-dioxo-9,10-dihydroanthracen-1-yl acetate (pH not specified in the publication, temperature not specified in the publication); Human immunodeficiency virus 1 [Esposito 2011]
- 0.1 mM for 2-acetamido-N-(pyridin-2-yl)-5,6,7,8-tetrahydro-4H-cyclohepta[b]thiophene-3-carboxamide (above, pH 7.8, 37°C); Human immunodeficiency virus type 1 group M subtype B [Corona 2016]

KM:
- RNase H activity is analysed using presteady-state kinetics using global data; Human immunodeficiency virus 1 [Li 2016]
- analysis of the binding thermodynamics and structural effect of divalent metal ions, i.e. Mn2+, Zn2+, and Mg2+, to the isolated ribonuclease H (RNH) of human immunodeficiency virus (HIV) using isothermal titration calorimetry and circular dichroism, overview; Human immunodeficiency virus type 1 group M subtype B [Oda 2019]
- kinetics of wild-type and mutant enzymes are determined with the RNA/DNA template-primer R33B/20A; Human immunodeficiency virus type 1 group O subtype B [Luczkowiak 2018]
- kinetics of wild-type enzyme are determined with the RNA/DNA template-primer R33B/20A; Human immunodeficiency virus type 1 group M subtype B [Luczkowiak 2018]
- pre-steady-state kinetics, overview; Human immunodeficiency virus 1 [Wang 2010]
- presteady-state kinetic analyses, overview; Human immunodeficiency virus 1 [Brehm 2008]
- 0.000029 mM for RNA-DNA hybrid (mutant enzyme Y501A, at pH 7.8 and 37°C); Human immunodeficiency virus 1 [Corona 2014]
- 0.00003 mM for RNA-DNA hybrid (mutant enzyme N474A, at pH 7.8 and 37°C); Human immunodeficiency virus 1 [Corona 2014]
- 0.000041 mM for RNA-DNA hybrid (mutant enzyme R557A, at pH 7.8 and 37°C); Human immunodeficiency virus 1 [Corona 2014]
- 0.000085 mM for RNA-DNA hybrid (mutant enzyme R448A, at pH 7.8 and 37°C); Human immunodeficiency virus 1 [Corona 2014]
- 0.0001 mM for RNA-DNA hybrid (mutant enzyme Q475A, at pH 7.8 and 37°C); Human immunodeficiency virus 1 [Corona 2014]
- 0.000126 mM for RNA-DNA hybrid (wild type enzyme, at pH 7.8 and 37°C); Human immunodeficiency virus 1 [Corona 2014]
- 0.003 mM for poly(rA)n-poly(dT)n (37°C, wild-type p66/p51); Human immunodeficiency virus 1 [Sevilya 2003]
- 0.0177 mM for poly(rA)n-poly(dT)n (37°C, mutant p66C280P/p51); Human immunodeficiency virus 1 [Sevilya 2003]
- 0.0257 mM for poly(rA)n-poly(dT)n (37°C, mutant p66/p51C280P); Human immunodeficiency virus 1 [Sevilya 2003]
- 0.0318 mM for poly(rA)n-poly(dT)n (37°C, mutant p66C280W/p51); Human immunodeficiency virus 1 [Sevilya 2003]
- 0.0383 mM for poly(rA)n-poly(dT)n (37°C, mutant p66/p51C280W); Human immunodeficiency virus 1 [Sevilya 2003]
- 0.0553 mM for poly(rA)n-poly(dT)n (37°C, mutant p66C280P/p51C280P); Human immunodeficiency virus 1 [Sevilya 2003]
- 0.0663 mM for poly(rA)n-poly(dT)n (37°C, mutant p66C280W/p51C280W); Human immunodeficiency virus 1 [Sevilya 2003]
- for poly(rA)/oligo(dT) (apparent binding constant 3500 per mM); Human immunodeficiency virus 1 [Cirino 1993]

kcat:
- 0.004 s-1 for RNA-DNA hybrid (mutant enzyme Y501A, at pH 7.8 and 37°C); Human immunodeficiency virus 1 [Corona 2014]
- 0.024 s-1 for poly(rA)n-poly(dT)n (37°C, mutant p66/p51C280P); Human immunodeficiency virus 1 [Sevilya 2003]
- 0.024 s-1 for poly(rA)n-poly(dT)n (37°C, mutant p66/p51C280W); Human immunodeficiency virus 1 [Sevilya 2003]
- 0.025 s-1 for poly(rA)n-poly(dT)n (37°C, mutant p66C280P/p51); Human immunodeficiency virus 1 [Sevilya 2003]
- 0.029 s-1 for poly(rA)n-poly(dT)n (37°C, mutant p66C280P/p51C280P); Human immunodeficiency virus 1 [Sevilya 2003]
- 0.029 s-1 for poly(rA)n-poly(dT)n (37°C, mutant p66C280W/p51); Human immunodeficiency virus 1 [Sevilya 2003]
- 0.031 s-1 for poly(rA)n-poly(dT)n (37°C, wild-type p66/p51); Human immunodeficiency virus 1 [Sevilya 2003]
- 0.034 s-1 for poly(rA)n-poly(dT)n (37°C, mutant p66C280W/p51C280W); Human immunodeficiency virus 1 [Sevilya 2003]
- 0.04 s-1 for RNA-DNA hybrid (mutant enzyme N474A, at pH 7.8 and 37°C); Human immunodeficiency virus 1 [Corona 2014]
- 0.18 s-1 for RNA-DNA hybrid (mutant enzyme Q475A, at pH 7.8 and 37°C); Human immunodeficiency virus 1 [Corona 2014]
- 0.42 s-1 for RNA-DNA hybrid (mutant enzyme R557A, at pH 7.8 and 37°C); Human immunodeficiency virus 1 [Corona 2014]
- 0.73 s-1 for RNA-DNA hybrid (mutant enzyme R448A, at pH 7.8 and 37°C); Human immunodeficiency virus 1 [Corona 2014]
- 1.9 s-1 for RNA-DNA hybrid (wild type enzyme, at pH 7.8 and 37°C); Human immunodeficiency virus 1 [Corona 2014]

kcat/KM:
- 10300 mM-1 s-1 for poly(rA)n-poly(dT)n (37°C, wild-type p66/p51); Human immunodeficiency virus 1 [Sevilya 2003]
- 1460 mM-1 s-1 for poly(rA)n-poly(dT)n (37°C, mutant p66C280P/p51); Human immunodeficiency virus 1 [Sevilya 2003]
- 510 mM-1 s-1 for poly(rA)n-poly(dT)n (37°C, mutant p66C280W/p51C280W); Human immunodeficiency virus 1 [Sevilya 2003]
- 520 mM-1 s-1 for poly(rA)n-poly(dT)n (37°C, mutant p66C280P/p51C280P); Human immunodeficiency virus 1 [Sevilya 2003]
- 620 mM-1 s-1 for poly(rA)n-poly(dT)n (37°C, mutant p66/p51C280W); Human immunodeficiency virus 1 [Sevilya 2003]
- 910 mM-1 s-1 for poly(rA)n-poly(dT)n (37°C, mutant p66C280W/p51); Human immunodeficiency virus 1 [Sevilya 2003]
- 930 mM-1 s-1 for poly(rA)n-poly(dT)n (37°C, mutant p66/p51C280P); Human immunodeficiency virus 1 [Sevilya 2003]

Specific activity:
- level of RNase H activity is low in HIV-2 isolates; Human immunodeficiency virus 2 [Sevilya 2001]
- 166 µmol/min/mg (37°C); Moloney murine leukemia virus [Roth 1985]
- 7.6 µmol/min/mg (commercial preparation, pH 7.8, 37°C); Moloney murine leukemia virus [Kumar 2010]

Function:
- HIV-1 reverse transcriptase has two associated activities, DNA polymerase and RNase H, both essential for viral replication and validated drug targets; Human immunodeficiency virus 1 [Esposito 2011]
- Q294 is highly conserved in HIV-2 isolates; Human immunodeficiency virus 2 [Beilhartz 2010]
- RT is a unique viral protein containing two enzymatic properties, i.e. RNase H cleavage activity and RNA- and DNA-dependent DNA polymerase activity; Human immunodeficiency virus 1 [Delviks-Frankenberry 2010]
- catalytically important residues of the RNase H activity are Asp524 and Asp583; Moloney murine leukemia virus [Mizuno 2010]
- enzyme domain RNH structure-function relationship analysis, overview; Human immunodeficiency virus type 1 group M subtype B [Oda 2019]
- for enzyme-inhibitor structural modelling, coordinates of the following retroviral RT-RT inhibitor structures are used: HIV RT-MK1 (PDB ID 3LP0) and HIV RT-MK2 (PDB ID 3LP1); Human immunodeficiency virus type 1 group M subtype B [Boyer 2018]
- homology model of substrate- and inhibitor-bound HIV-1 RNase H, molecular docking, overview; Human immunodeficiency virus 1 [Murelli 2016]
- molecular dynamics simulations and determination of the conformation of the complex in which the unwound RNA/DNA substrate simultaneously interacts with the polymerase and RNase H active sites. Existence of a transient conformation of the HIV-1 by reverse transcriptase (RT) substrate complex, which is important for modulating and coordinating the enzymatic activities of HIV-1 RT; Human immunodeficiency virus 1 [Figiel 2017]
- nucleotide analogues can enhance strand transfer by slowing DNA polymerization kinetics. Contribution of dissociation rate constants (koff) to the strand transfer efficiency of HIV-1 RTs, overview; Human immunodeficiency virus type 1 group M subtype B, Human immunodeficiency virus type 1 group O subtype B [Luczkowiak 2018]
- predictions of sequence tolerance suggest that phenylalanine and tyrosine are structurally preferred at residues 440 and 441, respectively, which are the P1 and P1' substrate residues known to require bulky side chains for substrate specificity. The processing site residues, which are critical for protease substrate specificity and must be exposed to the solvent for efficient processing, also function to maintain proper RNH folding in the p66/p51 heterodimer. Molecular dynamics simulations of wild-type and mutant RNH enzyme domains; Human immunodeficiency virus 1 [Slack 2015]
- role of RNase H activity in drug resistance, the RNase H domains can affect the susceptibility of RT to non-nucleoside reverse transcriptase inhibitors and nucleos(t)ide reverse transcriptase inhibitors. Furthermore, RNase H activity itself is implicated in the mechanism of resistance to nucleoside reverse transcriptase inhibitors such as 3'-azidodeoxythymidine, and also to non-nucleoside reverse transcriptase inhibitors such as nevirapine. RNase H exists as a domain in the larger enzyme HIV-1 reverse transcriptase, structure and function of HIV-1 RNase H, overview; Human immunodeficiency virus 1 [Beilhartz 2010]
- the RNase H activity, which degrades RNA from RNA/DNA hybrids endonucleolytically, is part of the HIV reverse transcriptase; Human immunodeficiency virus 1 [Singh 2010]
- the active site of RNase H consists of four highly conserved carboxylate residues, D443, E478, D498, and D549, and requires Mg2+ or Mn2+ for its catalytic activity; Human immunodeficiency virus 1 [Lu 2010]
- the isolated RNase H domain of HIV-1 RT (RNHHIV) is inactive, possibly due to the lack of a substrate binding ability, disorder of a loop containing His539, and increased flexibility. The N-terminal substrate binding domain, termed hybrid binding domain (TmaHBD), from Thermotoga maritima RNase H1 and the N-terminal domain (BstNTD) from Bacillus stearothermophilus RNase H2 both function as an RNA/DNA hybrid binding tag, and greatly increase the substrate binding affinity and Mn2+-dependent activity of RNHHIV but do not restore the Mg2+-dependent activity of RNHHIV; Human immunodeficiency virus 1 [Permanasari 2015]
- the polypurine tract, PPT, a purine-rich segment from the HIV-1 genome, is resistant to RNase H cleavage and is used as a primer for second DNA strand synthesis. PPT-enzyme complex structure, detailed overview; Human immunodeficiency virus 1 [Sarafianos 2001]
- evolution (RNase H acts as gene modifier, driver of evolution and antiviral defense, overview); Human immunodeficiency virus 1 [Moelling 2017]
- evolution the N-terminal amino acid residue of HIV-1 RNase H is highly conserved; Human immunodeficiency virus 1 [Boso 2015]
- malfunction (PEGylation as a tool for engineering the M-MuLV RT derivative deficient in RNase H activity, overview); Moloney murine leukemia virus [Radzvilavicius 2012]
- malfunction (RNase H-deficient HIV-1 reverse transcriptase shows altered error specificity during DNA-dependent DNA synthesis); Human immunodeficiency virus 1 [Alvarez 2013]
- malfunction (an HIV-1 mutant can tolerate an about 10fold higher RNase H activity); Human Immunodeficiency Virus [Herzig 2015]
- malfunction (antiviral activity of 2-hydroxy-4-methoxycarbonylisoquinoline-1,3(2H,4H)-dione is probably due to the RNase H inhibition); Moloney murine leukemia virus [Billamboz 2011b]
- malfunction (effect of N-terminal deletion on monomer-dimer interconversion kinetics, overview); Human immunodeficiency virus 1 [Zheng 2016]
- malfunction (patients treated with nucleoside reverse transcriptase inhibitors develop classical patterns of resistance-associated mutations in the pol domain. Thymidine analogue mutations, TAMs, arise with zidovudine and stavudine treatment, which encompass M41L, D67N, K70R, L210W, T215F/Y, and K219Q/E/N. Different patterns of thymidine analogue mutations accumulate in patients, which segregate into two distinct pathways named TAM-1 and TAM-2. The TAM-1 pathway includes M41L, L210W and T215Y, whereas the TAM-2 pathway includes D67N, K70R, T215F and K219Q/E/N); Human immunodeficiency virus 1 [Delviks-Frankenberry 2010]
- malfunction (severe defects in RNase H activity alone, exemplified by the P236L mutant, appear sufficient to cause a substantial reduction in fitness. Reductions in reverse transcriptase content decrease both polymerization and RNase H activity in virions); Human immunodeficiency virus 1 [Wang 2010]
- malfunction (the Q294P mutant of HIV-2 RT has about 10fold higher RNase H activity than the wild-type. Infectious HIV-2 cannot bear the replacement of the RT's Gln294 by the HIV-1 RT Pro counterpart, as it results in substantially reduced HIV-2 replication and fast reversions to the wild-type Gln294 virus. Critical role of maintaining low RT-associated RNase H activity in HIV-2); Human Immunodeficiency Virus [Herzig 2015]
- malfunction (the substitution of Pro for Leu-92 renders an HIV-1 reverse transcriptase without strand transfer activity but retaining wild-type DNA polymerase and RNase H activities. Introduction of L92P produces a 3-4fold increase in the dissociation equilibrium constant (Kd) for DNA/DNA template-primers, suggesting that the strand transfer defect is a consequence of impaired nucleic acid binding); Human immunodeficiency virus type 1 group O subtype B [Luczkowiak 2018]
- malfunction (two mutations in HIV-1 RNase H, Y501R and Y501W, result in a reduction of inhibitor potency, thus indicating their potential role in providing resistance to the inhibitor); Human immunodeficiency virus 1 [Yang 2018]
- malfunction identification of nucleoside reverse transcriptase inhibitor (NRTI) treatment-related mutations in RNase H of HIV-1 subtype C, overview Human immunodeficiency virus type 1 subtype C [Ngcapu 2017]
- malfunction RNase H N-terminal mutations impact intravirion protein levels and viral infectivity. Reverse transcriptase (RT) with an RNaseHN-terminal mutation is still degraded in the absence of active viral protease; Human immunodeficiency virus 1 [Boso 2015]
- physiological function (HIV reverse transcriptase plays a central role in viral replication and requires coordination of both polymerase and RNaseH activities. HIV-1 reverse transcriptase polymerase and RNase H (ribonuclease H) active sites work simultaneously and independently); Human immunodeficiency virus 1 [Li 2016]
- physiological function (HIV-1 reverse trancriptase (RT) is a key multifunctional enzyme which combines an RNA-dependent DNA polymerase activity (RDDP) and a ribonuclease H (RNase H) function, both essential for the viral genome replication); Human immunodeficiency virus 1 [Ngoutane Mfopa 2018]
- physiological function (RNase H activity is essential for virus infectivity); Human immunodeficiency virus 1 [Ilina 2012]
- physiological function (increasing the stoichiometry of RNase H relative to the amount of functional DNA polymerase by virions engineered to contain phenotypic mixtures of wild-type and RNase H catalytic site point mutant D524N reverse transcriptase, has minimal effects on direct repeat deletion frequency. DNA synthesis is error prone when directed principally by RNase H mutant reverse transcriptase, suggesting a role for RNase H catalytic integrity in the fidelity of intracellular reverse transcription); Moloney murine leukemia virus [Brincat 2002]
- physiological function (low ribonuclease H (RNase H) activity of HIV-2 reverse transcriptase (RT) relative to HIV-1 RT. Residue Gln294 in HIV-2 RT accounts for this RNase H reduction (the comparable residue in HIV-1 RT is Pro294), as the Q294P mutant of HIV-2 RT has about 10fold higher RNase H activity); Human Immunodeficiency Virus [Herzig 2015]
- physiological function (replication of human immunodeficiency virus 1 (HIV-1) involves conversion of its single-stranded RNA genome to double-stranded DNA, which is integrated into the genome of the host. This conversion is catalyzed by reverse transcriptase (RT), which possesses DNA polymerase and RNase H domains. When the RNA/DNA hybrid is immobilized at the polymerase active site, RNase H cleavage occurs, experimentally verifying that the substrate can simultaneously interact with both active sites); Human immunodeficiency virus 1 [Figiel 2017]
- physiological function (reverse transcriptase (RT) acts in concert with the RNase H catalyzing retroviral replication, the retroviral ribonuclease H (RNase H) in retrovirus particles is essential component for the replication of viral RNA via an RNA/DNA hybrid intermediate to double-stranded DNA. RNase H is a part of the reverse transcriptase (RT) in retroviruses. But the enzyme has its proper role, impact on evolution and importance for the degradation of nucleic acids in various biological processes); Human immunodeficiency virus 1 [Moelling 2017]
- physiological function (ribonuclease H (RNase H) is an enzyme that cleaves RNA strand of RNA/DNA hybrid to produce 5'-phosphate and 3'-hydroxyl termini with a two-metal-ion catalysis mechanism. HIV-1 reverse transcriptase (RT) is a heterodimer consisting of a P66 subunit and a P51 subunit. The P66 subunit contains a C-terminal RNase H domain, which exhibits RNase H activity either in the presence of Mg2+ or Mn2+ ions); Human immunodeficiency virus 1 [Permanasari 2015]
- physiological function (template-primer binding affinity and RNase H cleavage specificity contribute to the strand transfer efficiency of HIV-1 reverse transcriptase); Human immunodeficiency virus type 1 group M subtype B, Human immunodeficiency virus type 1 group O subtype B [Luczkowiak 2018]
- physiological function (the enzyme activity and substrate specificity is controlled by the RNase H primer grip, and the width of the minor groove and the trajectroy of the RNA:DNA, both in a sequence-dependent manner); Human immunodeficiency virus 1 [Sarafianos 2001]
- physiological function (the process of reverse transcription involves the copying of the single-stranded RNA of the viral genome into double-stranded DNA. This requires that reverse transcriptase is able to act at times as a RNA-dependent DNA polymerase, a DNA-dependent DNA polymerase, and as an RNase H that cleaves the RNA of RNA/DNA hybrids. These activities are coordinated temporally and spatially. As all three of these processes are absolutely required for the successful completion of reverse transcription, role of RNase H in (+)-strand priming and in strand transfer and (-)-strand primer removal, overview); Human immunodeficiency virus 1, Human immunodeficiency virus 2 [Beilhartz 2010]
- physiological function (the retroviral RNase H degrades the RNA template following first strand synthesis, generates primers for second strand synthesis, and eliminates the t-RNA primer); Moloney murine leukemia virus [Kumar 2010]
- physiological function (the reverse transcriptase generates an RNA/DNA hybrid that is a substrate for RNase H. The RNA/DNA hybrid is degraded to generate a nascent minus-strand single-stranded DNA. As DNA synthesis proceeds, RNase H degrades the RNA strand); Human immunodeficiency virus 1 [Singh 2010]
- physiological function the nature of the N-terminal amino acid residue of HIV-1 RNase H is critical for the stability of reverse transcriptase (RT) in viral particles. Degradation of reverse transcriptase (RT) in RNase H N-terminal mutants occurs in the absence of active viral protease in the virion. Importance of the RNase H N-terminal residue in the dimerization of RT subunits. RNase H is an HIV-1 protein that has the potential to be a substrate for the N-end rule pathway, which is an ubiquitin-dependent proteolytic system in which the identity of the N-terminal amino acid determines the half-life of a protein. HIV-1 proteins are initially made as part of a polyprotein that is cleaved by the viral protease into the proteins that form the virus particle, RT is subject to an internal cleavage event leading to the formation of two subunits in the virion: a p66 subunit and a p51 subunit that lacks the RNase H domain. Importance of the N-terminal amino acid residue of RNase H in the early life cycle of HIV-1; Human immunodeficiency virus 1 [Boso 2015]

References:
[Roth 1985] Roth, M.J.; Tanese, N.; Goff, S.P. Purification and characterization of murine retroviral reverse transcriptase expressed in Escherichia coli (1985), J. Biol. Chem., 260, 9326-9335.
[Sevilya 2001] Sevilya, Z.; Loya, S.; Hughes, S.H.; Hizi, A. The ribonuclease H activity of the reverse transcriptases of human immunodeficiency viruses type 1 and type 2 is affected by the thumb subdomain of the small protein subunits (2001), J. Mol. Biol., 311, 957-971.
[Sevilya 2003] Sevilya, Z.; Loya, S.; Duvshani, A.; Adir, N.; Hizi, A. Mutagenesis of cysteine 280 of the reverse transcriptase of human immunodeficiency virus type-1: The effects on the ribonuclease H activity (2003), J. Mol. Biol., 327, 19-30.
[Brehm 2008] Brehm, J.H.; Mellors, J.W.; Sluis-Cremer, N. Mechanism by which a glutamine to leucine substitution at residue 509 in the ribonuclease H domain of HIV-1 reverse transcriptase confers zidovudine resistance (2008), Biochemistry, 47, 14020-14027.
[Fuji 2009] Fuji, H.; Urano, E.; Futahashi, Y.; Hamatake, M.; Tatsumi, J.; Hoshino, T.; Morikawa, Y.; Yamamoto, N.; Komano, J. Derivatives of 5-nitrofuran-2-carboxylic acid carbamoyl methyl ester inhibit RNase H activity associated with HIV-1 reverse transcriptase (2009), J. Med. Chem., 52, 1380-1387.
[Allen 1996] Allen, S.; Krawczyk, S.; McGee, L.; Bischofberger, N.; Mulato, A.; Cherrington, J. Inhibition of HIV-1 RNase H activity by nucleotide dimers and monomers (1996), Antiviral Chem. Chemother., 7, 37-45.
[Cirino 1993] Cirino, N.M.; Kalayjian, R.C.; Jentoft, J.E.; Le Grice, S.F. Fluorimetric analysis of recombinant p15 HIV-1 ribonuclease H (1993), J. Biol. Chem., 268, 14743-14749.
[Brincat 2002] Brincat, J.L.; Pfeiffer, J.K.; Telesnitsky, A. RNase H activity is required for high-frequency repeat deletion during Moloney murine leukemia virus replication (2002), J. Virol., 76, 88-95.
[Mizuno 2010] Mizuno, M.; Yasukawa, K.; Inouye, K. Insight into the mechanism of the stabilization of Moloney murine leukaemia virus reverse transcriptase by eliminating RNase H activity (2010), Biosci. Biotechnol. Biochem., 74, 440-442.
[Kharlamova 2009] Kharlamova, T. Synthesis of phenacyl derivatives of frangula-emodin and their HIV-1 RNase H activity (2009), Chem. Nat. Compd., 45, 500-502.
[Yanagita 2011] Yanagita, H.; Urano, E.; Matsumoto, K.; Ichikawa, R.; Takaesu, Y.; Ogata, M.; Murakami, T.; Wu, H.; Chiba, J.; Komano, J.; Hoshino, T. Structural and biochemical study on the inhibitory activity of derivatives of 5-nitro-furan-2-carboxylic acid for RNase H function of HIV-1 reverse transcriptase (2011), Bioorg. Med. Chem., 19, 816-825.
[Kumar 2010] Kumar, A. Binding of dumbbell oligonucleotides to MoMuLV reverse transcriptase: inhibitory properties of RNase H activity (2010), E-J. Chem., 7, 701-708.
[Billamboz 2011a] Billamboz, M.; Bailly, F.; Lion, C.; Calmels, C.; Andreola, M.L.; Witvrouw, M.; Christ, F.; Debyser, Z.; De Luca, L.; Chimirri, A.; Cotelle, P. 2-hydroxyisoquinoline-1,3(2H,4H)-diones as inhibitors of HIV-1 integrase and reverse transcriptase RNase H domain: influence of the alkylation of position 4 (2011), Eur. J. Med. Chem., 46, 535-546.
[Esposito 2011] Esposito, F.; Kharlamova, T.; Distinto, S.; Zinzula, L.; Cheng, Y.C.; Dutschman, G.; Floris, G.; Markt, P.; Corona, A.; Tramontano, E. Alizarine derivatives as new dual inhibitors of the HIV-1 reverse transcriptase-associated DNA polymerase and RNase H activities effective also on the RNase H activity of non-nucleoside resistant reverse transcriptases (2011), FEBS J., 278, 1444-1457.
[Billamboz 2011b] Billamboz, M.; Bailly, F.; Lion, C.; Touati, N.; Vezin, H.; Calmels, C.; Andreola, M.; Christ, F.; Debyser, Z.; Cotelle, P. Magnesium chelating 2-hydroxyisoquinoline-1,3(2H, 4H)-diones, as inhibitors of HIV-1 integrase and/or the HIV-1 reverse transcriptase ribonuclease H domain: Discovery of a novel selective inhibitor of the ribonuclease H function (2011), J. Med. Chem., 54, 1812-1824.
[Wang 2010] Wang, J.; Bambara, R.A.; Demeter, L.M.; Dykes, C. Reduced fitness in cell culture of HIV-1 with nonnucleoside reverse transcriptase inhibitor-resistant mutations correlates with relative levels of reverse transcriptase content and RNase H activity in virions (2010), J. Virol., 84, 9377-9389.
[Radzvilavicius 2012] Radzvilavicius, T.; Lagunavicius, A. Selective inactivation of M-MuLV RT RNase H activity by site-directed PEGylation: an improved ability to synthesize long cDNA molecules (2012), New Biotechnol., 29, 285-292.
[Lu 2010] Lu, M.; Ngo, W.; Mei, Y.; Munshi, V.; Burlein, C.; Loughran, M.; Williams, P.; Hazuda, D.; Miller, M.; Grobler, J.; Diamond, T.; Lai, M. Purification of untagged HIV-1 reverse transcriptase by affinity chromatography (2010), Protein Expr. Purif., 71, 231-239.
[Delviks-Frankenberry 2010] Delviks-Frankenberry, K.A.; Nikolenko, G.N.; Pathak, V.K. The connection between HIV drug resistance and RNase H (2010), Viruses, 2, 1476-1503.
[Singh 2010] Singh, K.; Marchand, B.; Kirby, K.; Michailidis, E.; Sarafianos, S. Structural aspects of drug resistance and inhibition of HIV-1 reverse transcriptase (2010), Viruses, 2, 606-638.
[Beilhartz 2010] Beilhartz, G.; Goette, M. HIV-1 ribonuclease H: structure, catalytic mechanism and inhibitors (2010), Viruses, 2, 900-926.
[Sarafianos 2001] Sarafianos, S.G.; Das, K.; Tantillo, C.; Clark, A.D., Jr.; Ding, J.; Whitcomb, J.M.; Boyer, P.L.; Hughes, S.H.; Arnold, E. Crystal structure of HIV-1 reverse transcriptase in complex with a polypurine tract RNA:DNA (2001), EMBO J., 20, 1449-1461.
[Corona 2014] Corona, A.; Di Leva, F.S.; Thierry, S.; Pescatori, L.; Cuzzucoli Crucitti, G.; Subra, F.; Delelis, O.; Esposito, F.; Rigogliuso, G.; Costi, R.; Cosconati, S.; Novellino, E.; Di Santo, R.; Tramontano, E. Identification of highly conserved residues involved in inhibition of HIV-1 RNase H function by diketo acid derivatives (2014), Antimicrob. Agents Chemother., 58, 6101-6110.
[Ilina 2012] Ilina, T.; Labarge, K.; Sarafianos, S.G.; Ishima, R.; Parniak, M.A. Inhibitors of HIV-1 reverse transcriptase-associated ribonuclease H activity (2012), Biology, 1, 521-541.
[Alvarez 2013] Alvarez, M.; Barrioluengo, V.; Afonso-Lehmann, R.N.; Menendez-Arias, L. Altered error specificity of RNase H-deficient HIV-1 reverse transcriptases during DNA-dependent DNA synthesis (2013), Nucleic Acids Res., 41, 4601-4612.
[Corona 2016] Corona, A.; Desantis, J.; Massari, S.; Distinto, S.; Masaoka, T.; Sabatini, S.; Esposito, F.; Manfroni, G.; Maccioni, E.; Cecchetti, V.; Pannecouque, C.; Le Grice, S.; Tramontano, E.; Tabarrini, O. Studies on cycloheptathiophene-3-carboxamide derivatives as allosteric HIV-1 ribonuclease H inhibitors (2016), ChemMedChem, 11, 1709-1720 .
[Moelling 2017] Moelling, K.; Broecker, F.; Russo, G.; Sunagawa, S. RNase H as gene modifier, driver of evolution and antiviral defense (2017), Front. Microbiol., 8, 1745 .
[Li 2016] Li, A.; Li, J.; Johnson, K.A. HIV-1 reverse transcriptase polymerase and RNase H (ribonuclease H) active sites work simultaneously and independently (2016), J. Biol. Chem., 291, 26566-26585 .
[Luczkowiak 2018] Luczkowiak, J.; Matamoros, T.; Menendez-Arias, L. Template-primer binding affinity and RNase H cleavage specificity contribute to the strand transfer efficiency of HIV-1 reverse transcriptase (2018), J. Biol. Chem., 293, 13351-13363 .
[Oda 2019] Oda, M.; Xi, Z.; Inaba, S.; Slack, R.; Ishima, R. Binding thermodynamics of metal ions to HIV-1 ribonuclease H domain (2019), J. Therm. Anal. Calorim., 135, 2647-2653 .
[Boso 2015] Boso, G.; Oervell, C.; Somia, N. The nature of the N-terminal amino acid residue of HIV-1 RNase H is critical for the stability of reverse transcriptase in viral particles (2015), J. Virol., 89, 1286-1297 .
[Boyer 2018] Boyer, P.L.; Smith, S.J.; Zhao, X.Z.; Das, K.; Gruber, K.; Arnold, E.; Burke, T.R.; Hughes, S.H. Developing and evaluating inhibitors against the RNase H active site of HIV-1 reverse transcriptase (2018), J. Virol., 92, e02203-17 .
[Murelli 2016] Murelli, R.P.; D'Erasmo, M.P.; Hirsch, D.R.; Meck, C.; Masaoka, T.; Wilson, J.A.; Zhang, B.; Pal, R.K.; Gallicchio, E.; Beutler, J.A.; Le Grice, S.F. Synthetic alpha-hydroxytropolones as inhibitors of HIV reverse transcriptase ribonuclease H activity (2016), MedChemComm, 7, 1783-1788 .
[Permanasari 2015] Permanasari, E.D.; Yasukawa, K.; Kanaya, S. Enzymatic activities of RNase H domains of HIV-1 reverse transcriptase with substrate binding domains of bacterial RNases H1 and H2 (2015), Mol. Biotechnol., 57, 526-538 .
[Ngoutane Mfopa 2018] Ngoutane Mfopa, A.; Corona, A.; Eloh, K.; Tramontano, E.; Frau, A.; Boyom, F.F.; Caboni, P.; Tocco, G. Uvaria angolensis as a promising source of inhibitors of HIV-1 RT-associated RNA-dependent DNA polymerase and RNase H functions (2018), Nat. Prod. Res., 32, 640-647 .
[Zheng 2016] Zheng, X.; Pedersen, L.C.; Gabel, S.A.; Mueller, G.A.; DeRose, E.F.; London, R.E. Unfolding the HIV-1 reverse transcriptase RNase H domain - how to lose a molecular tug-of-war (2016), Nucleic Acids Res., 44, 1776-1788 .
[Figiel 2017] Figiel, M.; Krepl, M.; Poznanski, J.; Golab, A.; Sponer, J.; Nowotny, M. Coordination between the polymerase and RNase H activity of HIV-1 reverse transcriptase (2017), Nucleic Acids Res., 45, 3341-3352 .
[Yang 2018] Yang, F.; Zheng, G.; Fu, T.; Li, X.; Tu, G.; Li, Y.H.; Yao, X.; Xue, W.; Zhu, F. Prediction of the binding mode and resistance profile for a dual-target pyrrolyl diketo acid scaffold against HIV-1 integrase and reverse-transcriptase-associated ribonuclease H (2018), Phys. Chem. Chem. Phys., 20, 23873-23884 .
[Slack 2015] Slack, R.L.; Spiriti, J.; Ahn, J.; Parniak, M.A.; Zuckerman, D.M.; Ishima, R. Structural integrity of the ribonuclease H domain in HIV-1 reverse transcriptase (2015), Proteins, 83, 1526-1538 .
[Herzig 2015] Herzig, E.; Hizi, A. The importance of glutamine 294 that affects the ribonuclease H activity of the reverse transcriptase of HIV-2 to viral replication (2015), Virology, 483, 13-20 .
[Ngcapu 2017] Ngcapu, S.; Theys, K.; Libin, P.; Marconi, V.C.; Sunpath, H.; Ndungu, T.; Gordon, M.L. Characterization of nucleoside reverse transcriptase inhibitor-associated mutations in the RNase H region of HIV-1 subtype C infected individuals (2017), Viruses, 9, 330-339 .